One subsystem of Bordbar2011_TissueSpecific-Adipocyte_MetabolicNetwork (BioModels MODEL1111070000), a genome-scale metabolic model of Homo sapiens: 1 reaction and 2 genes.

reaction | equation | compartment | EC | gene rule | PMID
uridine kinase (ITP:Uridine) | ITP + Uridine -> H+ + IDP + UMP | cytoplasm | 2.7.1.48 | NM_031432.1 or NM_012474.3 | -

Genes: NM_031432.1, NM_012474.3

Subsystem: Pyrimidine Metabolism